DOCK11 (Homo sapiens): relations recorded in Comparative Toxicogenomics Database
Pathway Commons computed the links between genes from records about chemicals. Many just mean that two genes share a chemical or a treatment in the cited papers.

DOCK11 has its expression controlled by INS [PMID 28628672].
DOCK11 has its state changed by AQP7 [PMID 11972053, 32406909]; AQP9 [PMID 11972053, 19341753, 32406909]; AS3MT [PMID 28537708, 32406909]; CTSL [PMID 23968587, 32406909]; GSTO1 [PMID 16930657, 32406909]; PNP [PMID 12928150, 19248796, 32406909]; SLCO1B1 [PMID 16479312, 32406909].
DOCK11 is affected by (-)-epigallocatechin 3-gallate [PMID 22079256]; 2,2',4,4'-Tetrabromodiphenyl ether [PMID 31675489]; 2,4,6-tribromophenol [PMID 31675489]; 2,4-dibromophenyl 2,4,6-tribromophenyl ether [PMID 31675489]; 3-isobutyl-1-methyl-7H-xanthine [PMID 28628672]; 4,4'-sulfonyldiphenol [PMID 28628672, 31601247, 34186270]; 8-Br-cAMP [PMID 22079614]; Aflatoxin B2 alpha [PMID 30157460]; Bisphenol B [PMID 34186270]; CGP 52608 [PMID 28238834]; N(alpha)-methyl-L-tryptophan [PMID 31054353]; aflatoxin B1 [PMID 30157460]; all-trans-retinoic acid [PMID 33167477]; aristolochic acid A [PMID 33212167]; arsenite(3-) [PMID 32406909]; atrazine [PMID 22378314]; benzo[a]pyrene [PMID 27901495]; benzo[a]pyrene diol epoxide I [PMID 20018196]; bisphenol A [PMID 28628672, 29275510, 31601247, 31675489, 32156529, 33296240 and 2 more]; calcitriol [PMID 16002434]; cisplatin [PMID 27392435]; decabromodiphenyl ether [PMID 31675489]; dexamethasone [PMID 25047013, 28628672]; fulvestrant [PMID 31601247]; indometacin [PMID 28628672].
DOCK11 is affected by mercury dichloride [PMID 27188386]; nickel atom [PMID 24768652]; nickel sulfate [PMID 22714537]; paracetamol [PMID 29067470]; perfluorononanoic acid [PMID 32588087]; potassium chromate [PMID 22079256]; silicon dioxide [PMID 25895662]; sunitinib [PMID 31533062]; temozolomide [PMID 31758290]; thimerosal [PMID 27188386]; trichostatin A [PMID 24935251]; triclosan [PMID 30510588]; valproic acid [PMID 24935251, 29154799]; vorinostat [PMID 27188386].
DOCK11 is in a complex with G3BP1; RORA.